Pathway figure: Cellular fate of mitochondrial precursor proteins translated in the cytosol
Paper: Control of mitochondrial biogenesis and function by the ubiquitin–proteasome system. Piotr Bragoszewski, et al. Open Biol. 2017 Apr;7(4):170007. PMC5413908, F1

Caption: Cellular fate of mitochondrial precursor proteins translated in the cytosol. (a) The majority of mitochondrial proteins are encoded by genomic DNA, and their translation is executed outside mitochondria. After synthesis on ribosomes, mitochondrial proteins are transported to their destination inside mitochondria. In the case of failure of any of the processes that are involved in protein synthesis or transportation to the organelle, proteins are ubiquitinated and degraded by the proteasome or can form aggregates in the cytosol. (b) Schematic representation of mitochondrial protein translocation and sorting pathways. Precursor proteins that are synthesized in the cytosol cross the outer mitochondrial membrane by a common entry gate: the translocase of the outer membrane (TOM) complex. They are then routed by sorting pathways to their target location within mitochondria. Proteins that are destined to the outer membrane are built into the membrane by sorting and assembly machinery (SAM) or use the insertase of the mitochondrial outer membrane (MIM). Many proteins of the intermembrane space follow the mitochondrial import and assembly (MIA) pathway. Insertion into the inner mitochondrial membrane is mediated by translocases of the inner membrane TIM22 and TIM23. Matrix proteins use the TIM23 translocase coupled with the presequence translocase-associated motor (PAM).
